A biotransformation pathway from the EAWAG-SOIL package
The fate and behaviour of IKF-309 in soil has been investigated laboratory studies using 14C-labelled IKF-309 (labelled in the pyridyl and phenyl rings) and in field trials. The route and rate of degradation of IKF-309 was investigated in the laboratory in an aerobic sandy loam soil at a moisture content equivalent pF2 and temperature of 20°C. A further study was performed on 3 soils (1 sandy loam and 2 clay loam soils) at pF2 and 20°C, with an additional study on a clay loam at 10°C. The pH of the four soils used ranged from 4.8 to 7.4 when measured water which is an acceptable range as the rate of degradation is not expected to be pH dependent (on the basis of no degradation in the hydrolysis study and no pH dependence in the 4 soils tested). IKF-309 degraded in aerobic sandy loam soil at 20°C via 3HDPM (max. formed = 3.6% AR), 4HDPM (max. formed = 3.2% AR) and 2MDPM (max. formed = 2.1% AR) to form carbon dioxide and bound residues. A further 5 minor components were also present but no metabolites were triggered for inclusion in the exposure assessment. Organic volatiles were less than 0.3% AR.

Pathway: Pyriofenone (enviPath, EAWAG-SOIL).